00030 - Pentose phosphate pathway in Parageobacillus thermoglucosidasius
Subsystem of Parageobacillus thermoglucosidasius NCIMB 11955 genome-scale model (BioModels BIOMD0000001084), a genome-scale metabolic model of Parageobacillus thermoglucosidasius. It holds 31 reactions and 27 genes.

- NADPH + D-Glucono-1,5-lactone 6-phosphate + 2 H+ <=> NADP+ + Glucose 6-phosphate in the cytosol. D-glucose-6-phosphate:NADP+ 1-oxidoreductase (EC 1.1.1.49, 1.1.1.363), encoded by RTMO01121 or RTMO02769.
- D-Fructose 6-phosphate <=> Glucose 6-phosphate in the cytosol. D-glucose-6-phosphate aldose-ketose-isomerase (EC 5.3.1.9), encoded by RTMO03139 or RTMO02767.
- D-Glucose <=> Glucose 6-phosphate in the cytosol. alpha-D-glucose 1,6-phosphomutase (EC 5.4.2.2, 5.4.2.8, 5.4.2.5), encoded by RTMO05282 or RTMO02036.
- D-Ribose + ATP => D-Ribose 5-phosphate + ADP in the cytosol. ATP:D-ribose 5-phosphotransferase (EC 2.7.1.15), encoded by RTMO02207.
- D-Ribose 5-phosphate + ATP <=> 5-Phospho-alpha-D-ribose 1-diphosphate + AMP in the cytosol. ATP:D-ribose-5-phosphate diphosphotransferase (EC 2.7.6.1), encoded by RTMO02943.
- D-Ribose 5-phosphate <=> D-Ribulose 5-phosphate in the cytosol. D-ribose-5-phosphate aldose-ketose-isomerase (EC 5.3.1.6), encoded by RTMO00186.
- D-Ribulose 5-phosphate <=> D-Xylulose 5-phosphate in the cytosol. D-Ribulose-5-phosphate 3-epimerase (EC 5.1.3.1), encoded by RTMO04040.
- Glyceraldehyde 3-phosphate + Sedoheptulose <=> D-Ribose 5-phosphate + D-Xylulose 5-phosphate in the cytosol. sedoheptulose-7-phosphate:D-glyceraldehyde-3-phosphate glycolaldehyde transferase (EC 2.2.1.1), encoded by RTMO04464.
- Ribose 1-phosphate <=> D-Ribose 5-phosphate in the cytosol. D-Ribose 1,5-phosphomutase (EC 5.4.2.7), encoded by RTMO05282 or RTMO02036 or RTMO01099.
- Glyceraldehyde 3-phosphate + D-Fructose 6-phosphate <=> D-Xylulose 5-phosphate + D-Erythrose in the cytosol. beta-D-Fructose 6-phosphate:D-glyceraldehyde-3-phosphate glycolaldehyde transferase (EC 2.2.1.1), encoded by RTMO04464.
- Glyceraldehyde 3-phosphate + Sedoheptulose <=> D-Erythrose + D-Fructose 6-phosphate in the cytosol. sedoheptulose-7-phosphate:D-glyceraldehyde-3-phosphate glyceronetransferase (EC 2.2.1.2), encoded by RTMO03966.
- CTP + H+ + D-Fructose 6-phosphate => D-Fructose + CDP in the cytosol. CTP:D-fructose-6-phosphate 1-phosphotransferase (EC 2.7.1.11), encoded by RTMO05024. Closed in the default model.
- D-Fructose <=> Glyceraldehyde 3-phosphate + Glyceronephosphate in the cytosol. D-fructose-1,6-bisphosphate D-glyceraldehyde-3-phosphate-lyase (glycerone-phosphate-forming) (EC 4.1.2.13), encoded by RTMO03967.
- 2-Deoxy-D-ribose 5-phosphate <=> Glyceraldehyde 3-phosphate + Acetaldehyde in the cytosol. 2-deoxy-D-ribose-5-phosphate acetaldehyde-lyase (D-glyceraldehyde-3-phosphate-forming) (EC 4.1.2.4), encoded by RTMO04143.
- H2O + D-Fructose => H+ + D-Fructose 6-phosphate + Orthophosphate in the cytosol. beta-D-Fructose 1,6-bisphosphate 1-phosphohydrolase (EC 3.1.3.11), encoded by RTMO03964.
- UTP + D-Fructose 6-phosphate => UDP + D-Fructose in the cytosol. UTP:D-fructose-6-phosphate 1-phosphotransferase (EC 2.7.1.11), encoded by RTMO05024. Closed in the default model.
- ITP + D-Fructose 6-phosphate => D-Fructose + IDP in the cytosol. ITP:D-fructose-6-phosphate 1-phosphotransferase (EC 2.7.1.11), encoded by RTMO05024. Closed in the default model.
- ATP + D-Fructose 6-phosphate => D-Fructose + ADP in the cytosol. ATP:D-fructose-6-phosphate 1-phosphotransferase (EC 2.7.1.11), encoded by RTMO05024.
- D-arabino-3-Hexulose + H+ <=> D-Fructose 6-phosphate in the cytosol. D-arabino-hex-3-ulose-6-phosphate isomerase (EC 5.3.1.27), encoded by RTMO02775.
- D-Xylulose 5-phosphate + Thiamine diphosphate + H+ => alpha,beta-Dihydroxyethyl-TPP + Glyceraldehyde 3-phosphate in the cytosol. alpha,beta-dihydroxyethyl-TPP:D-glyceraldehyde-3-phosphate glycolaldehydetransferase (EC 2.2.1.1, 2.2.1.3), encoded by RTMO04464.
- D-Ribulose 5-phosphate + Formaldehyde <=> D-arabino-3-Hexulose + H+ in the cytosol. D-arabino-hex-3-ulose-6-phosphate formaldehyde-lyase (D-ribulose-5-phosphate-forming) (EC 4.1.2.43), encoded by RTMO02776.
- ATP + D-Gluconate => 6-Phospho-D-gluconate + ADP in the cytosol. ATP:D-Gluconate 6-phosphotransferase (EC 2.7.1.12), encoded by RTMO01669.
- 6-Phospho-D-gluconate + NADP+ => CO2 + D-Ribulose 5-phosphate + NADPH in the cytosol. 6-phospho-D-gluconate:NADP+ 2-oxidoreductase (decarboxylating) (EC 1.1.1.44, 1.1.1.351), encoded by RTMO01234.
- Sedoheptulose + ATP => D-Sedoheptulose + ADP in the cytosol. ATP:Sedoheptulose 7-phosphate 1-phosphotransferase (EC 2.7.1.11, 2.7.1.-), encoded by RTMO05024.
- D-Fructose 1-phosphate => D-Glyceraldehyde + Glyceronephosphate in the cytosol. D-fructose 1-phosphate D-glyceraldehyde-3-phosphate-lyase (EC 4.1.2.13), encoded by RTMO03967.
- 2-Deoxy-D-ribose <=> 2-Deoxy-D-ribose 5-phosphate in the cytosol. 2-deoxy-D-ribose 1-phosphate 1,5-phosphomutase (EC 5.4.2.7), encoded by RTMO01099.
- ATP + Deoxyribose => 2-Deoxy-D-ribose 5-phosphate + ADP in the cytosol. ribokinase (EC 2.7.1.15), encoded by RTMO02207.
- Sedoheptulose + Thiamine diphosphate + H+ => alpha,beta-Dihydroxyethyl-TPP + D-Ribose 5-phosphate in the cytosol. D-sedoheptulose-7-phosphate:thiamin diphosphate glycolaldehydetransferase (EC 2.2.1.1), encoded by RTMO04464.
- ATP + D-Glycerate => 2-Phospho-D-glycerate + ADP in the cytosol. ATP:(R)-glycerate 2-phosphotransferase (EC 2.7.1.31, 2.7.1.165), encoded by RTMO00724 or RTMO02852 or RTMO05107 or RTMO00257.
- H2O + D-Glucono-1,5-lactone 6-phosphate => 6-Phospho-D-gluconate in the cytosol. Spontaneous 6-Phospho-D-glucono-1,5-lactone lactonohydrolase (EC 3.1.1.31), encoded by RTMO05984.
- D-Gluconate + NADP+ <=> NADPH + H+ + 2-Keto-D-gluconic acid in the cytosol. 2-Keto-D-gluconic acid reductase (EC 1.1.1.215), encoded by RTMO06032. Assumed reaction from experimental data and bioinformatic indication